Signaling Flux Redistribution at Toll-Like Receptor Pathway Junctions
Signaling Flux Redistribution at Toll-Like Receptor Pathway Junctions. Kumar Selvarajoo, et al. PLoS One. 2008;3(10):e3430. PMC2561291, F1

(A) Following LPS stimulation, TLR4 signaling bifurcates into MyD88-dependent (brown) and TRAM-dependent (blue) pathways, which activates target genes such as Tnf and Socs3, and Cxcl10 and Ifit2, respectively. Black arrows indicate cross talks between MyD88-dependent and TRAM-dependent pathways. The two junctions analyzed in this study are indicated by stars (TLR4 to MyD88/TRAM and TRIF to TRAF6/RIP1/TBK1). Dashed line between TLR4 and TRAM represents indirect activation of TRAM for its recruitment to the TLR4 ( and supplementary ). (B) Tnf and (C) Socs3 in vivo mRNA levels after LPS treatment in wildtype (blue) and MyD88 KO (red, dotted) macrophages measured by qRT-PCR. Values are an average of six independent cultures and shown as means±SEM. In silico simulated expression (arbitrary units) of (D) Tnf and (E) Socs3 in the presence (blue) and absence (red, dotted) of MyD88 upon TLR4 activation. **p<0.01 vs. wildtype.

Text mining of the figure suggests these Homo sapiens genes: TLR4, MYD88, MAL, IRAK1, IRAK4, TRAF6, TBK1, IRF3, IRF7, 108348016, IFIT2, CXCL10, TNF, SOCS3, GAPDH
